A biochemical reaction

## Equation
Tetracenomycin F2 <=> Tetracenomycin F1 + H2O

## Compounds
- H2O (C00001, H2O)
- Tetracenomycin F2 (C12366, C20H16O8)
- Tetracenomycin F1 (C12367, C20H14O7)

## Substrate-product pairs
- Tetracenomycin F2 / Tetracenomycin F1 (RC01656)

## Pathways
- Biosynthesis of type II polyketide products (map01057)
- Metabolic pathways (map01100)
- Biosynthesis of secondary metabolites (map01110)

## Modules
- Tetracenomycin C/8-demethyltetracenomycin C biosynthesis, tetracenomycin F2 => tetracenomycin C/8-demethyltetracenomycin C (M00783)

Name of this reaction: tetracenomycin-F2 hydro-lyase (tetracenomycin-F1-forming)
KEGG reaction R06699

## Enzymes
- tetracenomycin F2 cyclase (EC 4.2.1.154)

## Orthologs
- tetracenomycin F2 cyclase (tcmI, K15968)

## Cross-references
- RHEA: 38854
